Reaction: ATP + L-Citrulline + 2'-Deoxyuridine 3'-phosphate <-> Diphosphate + AMP + L-Phenyllactate (SABIO-RK)